GNPTG (N-acetylglucosamine-1-phosphate transferase, gamma subunit)
Signalling relations curated in SPIKE. Organism: Homo sapiens.

- Interacts with: UPF1 (Y2H) [PMID 15231747, 17145710]